MNXR130125: L-amino-acid oxidase

Reaction: 2 2-Oxo-3-thio-propanoate (MNXM165999) + NH4(+) (MNXM729302) + H2O2 (MNXM732620) = O2 (MNXM735438) + 2 L-cysteine (MNXM738068) + H2O (WATER)
Not balanced or not checked.
EC numbers: 1.4.3.2 (L-amino-acid oxidase)

The same reaction in each source database:
- SABIO-RK 10887: H2O + 2 L-Cysteine + O2 = NH3 + H2O2 + 2 2-Oxo-3-thio-propanoate
